glutathionylcobalamin
Homo sapiens, Comparative Toxicogenomics Database, MeSH C064617

Interactions in context:
- [glutathionylcobalamin co-treated with S-Adenosylmethionine] results in increased activity of MTR protein alternative form (PMID 26989453)

Effects on cell and tissue processes:
- [Thimerosal results in decreased glutathione biosynthetic process] which results in decreased abundance of glutathionylcobalamin, in Neural Stem Cells, Cell Line, Tumor (PMID 26989453)
